EC 1.3.1.72: DELTA24-sterol reductase (BRENDA) (part 3 of 3)
Reaction: 5alpha-Cholest-7-en-3beta-ol + NADP+ = 5alpha-cholesta-7,24-dien-3beta-ol + NADPH + H+

Protein in Arabidopsis thaliana: DIM (Q39085) [Silvestro 2013]; studied in [Zerenturk 2013, Youn 2018]
Natural substrates and products in Arabidopsis thaliana: cholesta-5,24-dien-3beta-ol + NADPH + H+ -> cholest-5-en-3beta-ol + NADP+ [Zerenturk 2013]
Substrates and products in Arabidopsis thaliana: DELTA5,7-avenasterol + NADPH + H+ -> DELTA5,7-sitosterol + NADP+ [Silvestro 2013]; DELTA7-avenasterol + NADPH + H+ -> DELTA7-sitosterol + NADP+ [Silvestro 2013]; ergosta-5,7,22,24(28)-tetraen-3beta-ol + NADPH + H+ -> ergosterol + NADP+ [Silvestro 2013]; isofucosterol + NADPH + H+ -> sitosterol + NADP+ [Silvestro 2013]; 24-methylenecholesterol + NADPH + H+ -> campesterol + NADP+ [Youn 2018]; the enzyme has enzyme activity not only for a sterol C-24 reductase, but also for a brassinosteroid C-24 reductase that catalyzes C-24 reduction of 6-deoxodolichosterone to 6-deoxocastasterone and of dolichosterone to castasterone in Arabidopsis thaliana [Youn 2018]
Cofactors in Arabidopsis thaliana: NADPH [Silvestro 2013]; FAD (dependent on) [Zerenturk 2013]; NADPH (conversion of desmosterol to cholesterol is strictly dependent on NADPH as the reducing agent with almost no activity detected in its absence in an in vitro enzymatic assay) [Zerenturk 2013]
Function in Arabidopsis thaliana: malfunction (the enzyme dim mutant plants, similarly to the dwarf5-2, show a dwarf phenotype due to the deficiency in brassinosteroids, caused by a block in the D24-sterol-D24-reductase activity. Compared to the wild-type, the dim plants show reduced levels of campesterol and sitosterol associated to an increase of 24-methylene cholesterol and isofucosterol, their respective metabolic precursors and substrates of DIM. Mutant dim seedlings have short hypocotyls, petioles, and roots. Leaves of dim are round, curly, and dark green in color. In adult flowering plants, dim shows extremely short inflorescences with small flowers and severely reduced fertility. Phenotype, overview) [Silvestro 2013]; metabolism (the enzyme is involved in the sterol biosynthetic pathway in Arabidopsis thaliana, overview) [Silvestro 2013]; malfunction (loss of DWF1 results in severe developmental and growth defects) [Zerenturk 2013]; metabolism (the enzyme catalyzes the final step in cholesterol biosynthesis) [Zerenturk 2013]; physiological function (the enzyme is an important protein in plant sterol (phytosterol) and steroid (brassinosteroid) synthesis, by catalyzing the isomerisation of the DELTA24(28) bond, and the subsequent reduction of the DELTA24(25) bond in various sterol precursors) [Zerenturk 2013]; metabolism (biosynthesis of 24-methylene brassinosteroid is an alternative route for generating castasterone, which is mediated and regulated by the enzyme in Arabidopsis thaliana) [Youn 2018]; physiological function (the enzyme functions in biosynthesis of active brassinosteroids in Arabidopsis thaliana. Enzyme overexpression enhances growth and development in Arabidopsis) [Youn 2018]
Expression in Arabidopsis thaliana: down-regulated (enzyme expression is down-regulated by application of castasterone and brassinolide) [Youn 2018]
Localisation in Arabidopsis thaliana: endoplasmic reticulum [Silvestro 2013]; plasma membrane [Silvestro 2013]; endoplasmic reticulum membrane (DHCR24 membrane association) [Zerenturk 2013]; enzyme DWF1 has a strong membrane association and a cytoplasmic C-terminus [Zerenturk 2013]
Variants in Arabidopsis thaliana: construction of a diminuto/dwarf1 (dim) T-DNA insertion mutant. The dim mutant plants, similarly to the dwarf5-2, show a dwarf phenotype due to the deficiency in brassinosteroids, caused by a block in the D24-sterol-D24-reductase activity. Compared to the wild-type, the dim plants show reduced levels of campesterol and sitosterol associated to an increase of 24-methylene cholesterol and isofucosterol, their respective metabolic precursors and substrates of DIM, complementation experiments with dwarf5-2, dim, and ste1-1 [Silvestro 2013]
Cloning in Arabidopsis thaliana: recombinant expression of C-terminally YFP-tagged wild-type enzyme in Arabidopsis thaliana mutant lines deficient in the enzyme in the endoplasmic reticulum and plasma membrane [Silvestro 2013]; DWF1, phylogenetic tree [Zerenturk 2013]
Names used in Arabidopsis thaliana: DELTA24-sterol-DELTA24-reductase [Silvestro 2013]; DIM [Silvestro 2013]; DIMINUTO/DWARF1 [Silvestro 2013, Zerenturk 2013]; 3beta-hydroxysterol DELTA24-reductase [Zerenturk 2013]; DHCR24 [Zerenturk 2013]; DWF1 [Zerenturk 2013, Youn 2018]; sterol DELTA24-reductase [Zerenturk 2013]; DWARF1 [Youn 2018]; sterol C-24 reductase [Youn 2018]

Protein in Manduca sexta: tobacco hornworm [Short 1996]
Reaction and mechanism in Manduca sexta: 5alpha-cholest-7-en-3beta-ol + NADP+ = 5alpha-cholesta-7,24-dien-3beta-ol + NADPH + H+ (mechanism) [Short 1996]; 5alpha-cholest-7-en-3beta-ol + NADP+ = 5alpha-cholesta-7,24-dien-3beta-ol + NADPH + H+ (stereochemistry) [Short 1996]
Natural substrates and products in Manduca sexta: desmosterol + NADPH -> cholesterol + NADP+ (5alpha-cholesta-5,24-dien-3beta-ol) [Short 1996]; enzyme of phytosterol metabolism to cholesterol [Short 1996]; reduction of 24,25-double bond [Short 1996]; insects are unable to synthesize sterols de novo and acquire sterols from their diet or from symbionts, sterol 24,25-reductase is an important enzyme of the pathway for the transformation of sitosterol, 24alpha-ethylcholesterol, together with stigmasterol, 24alpha-ethylcholesta-5,22-dien-3beta-ol, the predominant phytosterol in tobacco, to cholesterol [Short 1996]
Substrates and products in Manduca sexta: 5alpha-cholesta-7,24-dien-3beta-ol + NADPH -> 5alpha-cholesta-7-en-3beta-ol + NADP+ (product: lathosterol) [Short 1996]; cycloartenol + NADPH + H+ -> cycloartanol + NADP+ [Short 1996]; desmosterol + NADPH -> cholesterol + NADP+ (preferred, best substrate) [Short 1996]; lanosterol + NADPH -> 4,4,14alpha-trimethyl-5alpha-cholesta-8-en-3beta-ol + NADP+ (4,4',14alpha-trimethyl-5alpha-cholesta-8,24-dien-3beta-ol) [Short 1996]; substrate specificity [Short 1996]; sterol 24,25-double bond reduction [Short 1996]; substrate specificity studies [Short 1996]
Cofactors in Manduca sexta: NADPH (NADPH-linked) [Short 1996]
Inhibitors (-) in Manduca sexta: 24(R,S),25-epimino-lanosterol (iminiolanosterol, IL, potent inhibitor, IC50: 0.002 mM) [Short 1996]; 25-Azacholesterol [Short 1996]; azasteroids (mechanism of inhibition) [Short 1996]
IC50 in Manduca sexta: 0.002 mM for 24(R,S),25-epimino-lanosterol (iminiolanosterol, IL, potent inhibitor, IC50: 0.002 mM) [Short 1996]
KM in Manduca sexta: kinetic data [Short 1996]; 0.0026 mM for 5alpha-cholesta-5,24-dien-3beta-ol (desmosterol) [Short 1996]; 0.018 mM for 4,4',14alpha-trimethyl-5alpha-cholesta-8,24-dien-3beta-ol (lanosterol) [Short 1996]; 0.033 mM for Cycloartenol [Short 1996]
Localisation in Manduca sexta: microsome (microsome-bound) [Short 1996]
Source tissue in Manduca sexta: larva [Short 1996]; midgut [Short 1996]
Temperature optimum in Manduca sexta: 37 °C (assay at) [Short 1996]
Application in Manduca sexta: agriculture (inhibition of phytosterol metabolism to cholesterol by interfering with DELTA24-sterol reductase activity presents a unique target site that might be exploited further as a selective, biorational insect-control technology) [Short 1996]

Protein in Bombyx mori: silkworm [Short 1996]; studied in [Zerenturk 2013, Fujimori 2020]
Reaction and mechanism in Bombyx mori: 5alpha-cholest-7-en-3beta-ol + NADP+ = 5alpha-cholesta-7,24-dien-3beta-ol + NADPH + H+ (stereochemistry) [Short 1996]
Natural substrates and products in Bombyx mori: the enzyme synthesizes cholesterol by transformation of dietary phytosterols through a dealkylation reaction [Zerenturk 2013]; desmosterol + NADPH + H+ -> cholesterol + NADP+ [Fujimori 2020]
Substrates and products in Bombyx mori: desmosterol + NADPH -> cholesterol + NADP+ (5alpha-cholesta-5,24-dien-3beta-ol) [Short 1996]; sterol 24,25-double bond reduction [Short 1996]
Cofactors in Bombyx mori: NADPH [Short 1996, Fujimori 2020]; FAD (dependent on) [Zerenturk 2013]; NADPH (dependent on) [Zerenturk 2013]; FAD [Fujimori 2020]
Function in Bombyx mori: physiological function (invertebrates such as Bombyx mori (silkworm), which cannot perform de novo cholesterol synthesis, also possess a DHCR24 homologue. This protein provides the organism with cholesterol by transformation of dietary phytosterols through a dealkylation reaction, similar to the DWF1 catalyzed reaction from Arabidopsis thaliana. Furthermore, this reaction is FAD and NADPH dependent) [Zerenturk 2013]; metabolism (isoform DHCR24-1 but not DHCR24-2 contributes to conversion of phytosterols to cholesterol mainly in the midgut of Bombyx mori larvae) [Fujimori 2020]
Localisation in Bombyx mori: endoplasmic reticulum membrane [Zerenturk 2013]; endoplasmic reticulum [Fujimori 2020]
Source tissue in Bombyx mori: larva [Fujimori 2020]; midgut (predominant enzymatic activity in the larval midgut) [Fujimori 2020]
Cloning in Bombyx mori: expressed in HEK-293 cells [Fujimori 2020]
Names used in Bombyx mori: 24-dehydrocholesterol reductase [Fujimori 2020]; DHCR24-1 (isoform) [Fujimori 2020]; DHCR24-2 (isoform) [Fujimori 2020]

Protein in Ajuga reptans: A0A0P0UTN5 (var. atropurpurea) [Tsukagoshi 2016]
Reaction and mechanism in Ajuga reptans: 5alpha-cholest-7-en-3beta-ol + NADP+ = 5alpha-cholesta-7,24-dien-3beta-ol + NADPH + H+ (ArDWF1 directly reduces 24-methylenecholesterol to produce campesterol with retention of the C-25 hydrogen and without passing through a DELTA24(25) intermediate, mechansim) [Tsukagoshi 2016]
Natural substrates and products in Ajuga reptans: 24-methylenecholesterol + NADPH + H+ -> campesterol + NADP+ [Tsukagoshi 2016]
Substrates and products in Ajuga reptans: 24-methylenecholesterol + NADPH + H+ -> campesterol + NADP+ (GC-MS analysis suggests that the reaction proceeds with retention of the C-25 hydrogen. The 25-H retention is established by the incubation of the enzyme with (23,23,25-2H3,28-13C)-24-methylenecholesterol, followed by 13C NMR analysis of the resulting campesterol) [Tsukagoshi 2016]; Dimunito/Dwarf1 (DWF1) is an oxidoreductase enzyme that is responsible for the conversion of C28- and C29-DELTA24(28)-olefinic sterols to 24-methyl- and 24-ethylcholesterols. ArDWF1 directly reduces 24-methylenecholesterol to produce campesterol without passing through a DELTA24(25) intermediate [Tsukagoshi 2016]
Cofactors in Ajuga reptans: FAD (the enzyme contains a FAD binding domain) [Tsukagoshi 2016]; NADPH [Tsukagoshi 2016]
Function in Ajuga reptans: ArDWF1 has another unique property in that only campesterol is formed by the direct reduction catalyzed by the enzyme. Ajuga plants have unique sterol profiles in which clerosterol and dehydroclerosterol are the major sterols [Tsukagoshi 2016]; physiological function (ArDWF1 functions as the sole enzyme responsible for biosynthesis of 24-methylcholesterol in the Ajuga plant) [Tsukagoshi 2016]
Source tissue in Ajuga reptans: hairy root [Tsukagoshi 2016]
Temperature optimum in Ajuga reptans: 30 °C (in vivo assay at) [Tsukagoshi 2016]
Cloning in Ajuga reptans: gene ArDWF1, cloning from hairy root expression sequence tag library, DNA and amino acid sequence determination and analysis, sequence comparison and phylogenetic tree, functional recombinant expression in Saccharomyces cerevisiae, ArDWF1-expressing yeast T21 cells produce 24-methylcholesterol in vivo [Tsukagoshi 2016]
Names used in Ajuga reptans: ArDWF1 [Tsukagoshi 2016]; Dimunito/Dwarf1 [Tsukagoshi 2016]

Protein in Oryza sativa: studied in [Tsukagoshi 2016]
Reaction and mechanism in Oryza sativa: 5alpha-cholest-7-en-3beta-ol + NADP+ = 5alpha-cholesta-7,24-dien-3beta-ol + NADPH + H+ (two-step mechanism involving the isomerization of DELTA24(28) to DELTA24(25), which requires elimination of H-25, mechanism) [Tsukagoshi 2016]
Natural substrates and products in Oryza sativa: 24-methylenecholesterol + NADPH + H+ -> campesterol + NADP+ [Tsukagoshi 2016]
Substrates and products in Oryza sativa: 24-methylenecholesterol + NADPH + H+ -> dihydrobrassicasterol + NADP+ [Tsukagoshi 2016]; Dimunito/Dwarf1 (DWF1) is an oxidoreductase enzyme that is responsible for the conversion of C28- and C29-DELTA24(28)-olefinic sterols to 24-methyl- and 24-ethylcholesterols. An in vivo assay of OsDWF1 supports the generally accepted two-step mechanism because the C-25 hydrogen of 24-methylenecholesterol is eliminated during its conversion to 24-methylcholesterol [Tsukagoshi 2016]
Cofactors in Oryza sativa: FAD (the enzyme contains an FAD binding domain) [Tsukagoshi 2016]; NADPH [Tsukagoshi 2016]
Source tissue in Oryza sativa: callus [Tsukagoshi 2016]
Temperature optimum in Oryza sativa: 30 °C (in vivo assay at) [Tsukagoshi 2016]
Cloning in Oryza sativa: gene OsDWF1, sequence comparison and phylogenetic tree, functional recombinant expression in Saccharomyces cerevisiae, OsDWF1-expressing yeast T21 cells produce 24-methylcholesterol in vivo [Tsukagoshi 2016]
Names used in Oryza sativa: Dimunito/Dwarf1 [Tsukagoshi 2016]; OsDWF1 [Tsukagoshi 2016]

Protein in Zea mays: DWF1 (Q5YFA2) (hybrid Nongda 3138) [Tao 2004]
Cofactors in Zea mays: FAD [Tao 2004]
Source tissue in Zea mays: bud [Tao 2004]; embryo [Tao 2004]; root [Tao 2004]
Variants in Zea mays: construction of transgenic maize plants generated with double-stranded ZmDWF1 RNA, some mutants show a dwarfed phenotype varying in severity [Tao 2004]
Subunits in Zea mays: enzyme secondary structure [Tao 2004]
Cloning in Zea mays: gene ZmDWF1, single copy gene, DNA and amino acid sequence determination and analysis, cloning of a plant expression vector for construction of transgenic plants [Tao 2004]
Names used in Zea mays: ZmDWF1 [Tao 2004]

Protein in Cricetulus griseus: studied in [Zerenturk 2012a]
Inhibitors (-) in Cricetulus griseus: 24(S),25-epoxycholesterol (incubation with 24(S),25-epoxycholesterol results in accumulation of desmosterol at the expense of cholesterol, consistent with inhibition of DHCR24 activity) [Zerenturk 2012a]; Triparanol [Zerenturk 2012a]
Source tissue in Cricetulus griseus: CHO cell [Zerenturk 2012a]
Names used in Cricetulus griseus: 3beta-hydroxysterol DELTA24-reductase [Zerenturk 2012a]; DHCR24 [Zerenturk 2012a]; seladin-1 [Zerenturk 2012a]

Protein in Leishmania donovani: E9BQ02 [Tabrez 2021]
Natural substrates and products in Leishmania donovani: ergosta-5,7,22,24(28)-tetraen-3beta-ol + NADPH + H+ -> ergosterol + NADP+ [Tabrez 2021]
Inhibitors (-) in Leishmania donovani: hesperidin [Tabrez 2021]
IC50 in Leishmania donovani: 1.019 mM for hesperidin (pH and temperature not specified in the publication) [Tabrez 2021]
Source tissue in Leishmania donovani: amastigote [Tabrez 2021]; promastigote [Tabrez 2021]
Names used in Leishmania donovani: sterol C-24 reductase [Tabrez 2021]

Protein in Cynoglossus semilaevis: Chinese tongue sole [Wang 2021]
Source tissue in Cynoglossus semilaevis: gonad (highest expression in gonad of females) [Wang 2021]; liver (highest expression in liver of females) [Wang 2021]
Cloning in Cynoglossus semilaevis: HEK-293T cells [Wang 2021]
Names used in Cynoglossus semilaevis: 24-dehydrocholesterol reductase [Wang 2021]; DHCR24 [Wang 2021]; seladin-1 [Wang 2021]

Protein in Arabidopsis thaliana Col-0: DIM (Q39085) [Silvestro 2013]
Substrates and products in Arabidopsis thaliana Col-0: DELTA5,7-avenasterol + NADPH + H+ -> DELTA5,7-sitosterol + NADP+ [Silvestro 2013]; DELTA7-avenasterol + NADPH + H+ -> DELTA7-sitosterol + NADP+ [Silvestro 2013]; ergosta-5,7,22,24(28)-tetraen-3beta-ol + NADPH + H+ -> ergosterol + NADP+ [Silvestro 2013]; isofucosterol + NADPH + H+ -> sitosterol + NADP+ [Silvestro 2013]

Protein in Leishmania donovani BPK282A1: E9BQ02 [Tabrez 2021]
Natural substrates and products in Leishmania donovani BPK282A1: ergosta-5,7,22,24(28)-tetraen-3beta-ol + NADPH + H+ -> ergosterol + NADP+ [Tabrez 2021]

References:
[Short 1996] Short, J.D.; Guo, D.A.; Svoboda, J.A.; Nes, W.D. Mechanistic and metabolic studies of sterol 24,25-double bond reduction in Manduca sexta (1996), Arch. Insect Biochem. Physiol., 31, 1-22.
[Tao 2004] Tao, Y.; Zheng, J.; Xu, Z.; Zhang, X.; Zhang, K.; Wang, G. Functional analysis of ZmDWF1, a maize homolog of the Arabidopsis brassinosteroids DWF1/DIM gene. (2004), Plant Sci., 167, 743-751.
[Zerenturk 2012a] Zerenturk, E.J.; Kristiana, I.; Gill, S.; Brown, A.J. The endogenous regulator 24(S),25-epoxycholesterol inhibits cholesterol synthesis at DHCR24 (Seladin-1) (2012), Biochim. Biophys. Acta, 1821, 1269-1277.
[Tsukagoshi 2016] Tsukagoshi, Y.; Suzuki, H.; Seki, H.; Muranaka, T.; Ohyama, K.; Fujimoto, Y. Ajuga DELTA24-sterol reductase catalyzes the direct reductive conversion of 24-methylenecholesterol to campesterol (2016), J. Biol. Chem., 291, 8189-8198 .
[Silvestro 2013] Silvestro, D.; Andersen, T.G.; Schaller, H.; Jensen, P.E. Plant sterol metabolism. DELTA7-Sterol-C5-desaturase (STE1/DWARF7), DELTA5,7-sterol-DELTA7-reductase (DWARF5) and DELTA24-sterol-DELTA24-reductase (DIMINUTO/DWARF1) show multiple subcellular localizations in Arabidopsis thaliana (Heynh) L (2013), PLoS ONE, 8, e56429 .
[Zerenturk 2013] Zerenturk, E.J.; Sharpe, L.J.; Ikonen, E.; Brown, A.J. Desmosterol and DHCR24 unexpected new directions for a terminal step in cholesterol synthesis (2013), Prog. Lipid Res., 52, 666-680 .
[Tabrez 2021] Tabrez, S.; Rahman, F.; Ali, R.; Akand, S.K.; Alaidarous, M.A.; Banawas, S.; Dukhyil, A.A.B.; Rub, A. Hesperidin targets Leishmania donovani sterol C-24 reductase to fight against leishmaniasis (2021), ACS Omega, 6, 8112-8118 .
[Fujimori 2020] Fujimori, H.; Zhou, Y.; Fukumura, K.; Matsumoto, S.; Tukamoto, Y.; Nagata, S. Specific distribution of expression and enzymatic activity of cholesterol biosynthetic enzyme DHCR24 orthologs in the phytophagous insect (2020), Biosci. Biotechnol. Biochem., 84, 126-133 .
[Wang 2021] Wang, N.; Gong, Z.; Wang, J.; Xu, W.; Yang, Q.; Chen, S. Characterization of Chinese tongue sole (Cynoglossus semilaevis) 24-dehydrocholesterol reductase Expression profile, epigenetic modification, and its knock-down effect (2021), Gen. Comp. Endocrinol., 312, 113870 .
[Youn 2018] Youn, J.H.; Kim, T.W.; Joo, S.H.; Son, S.H.; Roh, J.; Kim, S.; Kim, T.W.; Kim, S.K. Function and molecular regulation of DWARF1 as a C-24 reductase in brassinosteroid biosynthesis in Arabidopsis (2018), J. Exp. Bot., 69, 1873-1886 .